Toluene and xylene degradation in an organism that the file does not name
Subsystem of OptFlux repository model iVW583, a genome-scale metabolic model of an organism that the file does not name. It holds 1 reaction and 1 gene.

reaction | equation | compartment | EC | gene rule | PMID
1049: catechol 2,3-dioxygenase | MCAT + O2 ⇌ HOHEPTAE | cytoplasm | 1.13.11.2 | Contig2145.orf15 | -